Pathway figure: Differentially expressed genes (DEGs) in the T-cell receptor signaling pathway
Paper: Differentially expressed genes and interacting pathways in bladder cancer revealed by bioinformatic analysis. YINZHOU SHEN, et al. Mol Med Rep. 2014 Oct;10(4):1746-1752. PMC4148370, Figure 3
Text mining of the figure suggests these Homo sapiens genes: CD4, LCK, CBL, FYN, ZAP70, LAT, ITK, CDK4, BCL10, CD28, GRB2

Caption: Differentially expressed genes (DEGs) in the T-cell receptor signaling pathway. Pink boxes, DEGs; green, non-differentially expressed genes. Source: Kyoto Encyclopedia of Genes and Genomes.
